Curated chemical-gene interactions, Comparative Toxicogenomics Database
Organism: Homo sapiens

The compound binds to protein:
- GSTP1 (PMID 7725348)

Compound: 2-(4-toluidino)-6-naphthalenesulfonic acid (MeSH C009497)
